# Hypogonadotropic hypogonadism
KEGG network variation map nt06361, Homo sapiens
Category: Disease view; Endocrine and metabolic diseases

Members:
KISS1-KISS1R-PLCB-PKC signaling pathway (N00869): KISS1 -> KISS1R -> (GNAQ,GNA11) -> PLCB -> (Ca2+,DAG) -> PKC
Mutation-inactivated KISS1 to KISS1-KISS1R-PLCB-PKC signaling pathway (N00870): KISS1* // KISS1R -> (GNAQ,GNA11) -> PLCB -> (Ca2+,DAG) -> PKC
Mutation-inactivated KISS1R to KISS1-KISS1R-PLCB-PKC signaling pathway (N00871): KISS1 -> KISS1R* // (GNAQ,GNA11) -> PLCB -> (Ca2+,DAG) -> PKC
TAC3-TACR3-PLC-PKC signaling pathway (N00882): TAC3 -> TACR3 -> GNAQ -> PLCB -> (Ca2+,DAG) -> PKC
Mutation-inactivated TAC3 to TAC3-TACR3-PLC-PKC signaling pathway (N00883): TAC3* // TACR3
Mutation-inactivated TACR3 to TAC3-TACR3-PLC-PKC signaling pathway (N00884): TAC3 // TACR3* // GNAQ -> PLCB -> (Ca2+,DAG) -> PKC
GnRH-GnRHR-PLCB-PKC signaling pathway (N00873): GNRH1/2 -> GNRHR -> (GNAQ,GNA11) -> PLCB -> (Ca2+,DAG) -> PKC -> RAF1 -> MEK -> ERK -> ELK1 => (LHB,CGA,FSHB)
Mutation-inactivated GnRH to GnRH-GnRHR-PLCB-PKC signaling pathway (N00874): GNRH1* // GNRHR
Mutation-inactivated GnRHR to GnRH-GnRHR-PLCB-PKC signaling pathway (N00875): GNRH1/2 // GNRHR* // (GNAQ,GNA11) -> PLCB -> (Ca2+,DAG) -> PKC -> RAF1 -> MEK -> ERK -> ELK1 => (LHB,CGA,FSHB)
FGF-FGFR-RAS-ERK signaling pathway (N00019): FGF -> FGFR -> GRB2 -> SOS -> RAS -> RAF -> MEK -> ERK
Mutation-inactivated FGF8 to RAS-ERK signaling pathway (N00876): FGF8* // FGFR1 -> GRB2 -> SOS -> RAS -> RAF -> MEK -> ERK
Mutation-inactivated FGF17 to RAS-ERK signaling pathway (N00877): FGF17* // FGFR1 -> GRB2 -> SOS -> RAS -> RAF -> MEK -> ERK
Mutation-inactivated FGFR1 to RAS-ERK signaling pathway (N00878): FGF8 // FGFR1* -> GRB2 -> SOS -> RAS -> RAF -> MEK -> ERK
PROK-PRKR-Gi-ERK signaling pathway (N00879): PROK1/2 -> PROKR1/2 -> GNAI -> ERK
Mutation-inactivated PROK2 to PROK-PRKR-Gi-ERK signaling pathway (N00880): PROK2* -> PROKR1/2 -> GNAI -> ERK
Mutation-inactivated PROKR2 to PROK-PRKR-Gi-ERK signaling pathway (N00881): PROK1/2 -> PROKR2* -> GNAI -> ERK

Diseases:
Hypogonadotropic hypogonadism (H00255)
